salicylate degradation IV

Organisms with evidence: Yersinia pestis, Streptomyces sp. WA46, Aquipseudomonas alcaligenes, Ralstonia sp. U2, Haloferax sp. D1227
Source: MetaCyc
The source copy stores no step order; order and directions below are inferred from shared metabolites.

Identifier: PWY-6640
Pathway class: Salicylate Degradation
Expected taxonomic range: Bacteria
Key reactions: salicylyl-CoA 5-hydroxylase; salicylyl-CoA synthase; salicyl-AMP ligase

Steps:
1. H+ + salicylate + ATP => (salicyl)adenylate + diphosphate (RXN-11113)
   enzyme: salicyl-AMP ligase [Yersinia pestis], encoded by ybtE (Q56950)
2. (salicyl)adenylate + coenzyme A => salicyl-CoA + AMP + H+ (RXN-11739)
   enzyme: salicylyl-CoA synthase [Streptomyces sp. WA46], encoded by sdgB (Q7X280)
3. salicyl-CoA + oxygen + NADH + H+ => gentisyl-CoA + NAD+ + H2O (EC 1.14.13.209; RXN-11740)
   enzyme: salicylyl-CoA 5-hydroxylase [Streptomyces sp. WA46], encoded by sdgC (Q7X281)
4. gentisyl-CoA + H2O => gentisate + coenzyme A + H+ (RXN-11741; spontaneous)
5. gentisate + oxygen => 3-maleylpyruvate + H+ (EC 1.13.11.4; GENTISATE-12-DIOXYGENASE-RXN)
   enzyme: gentisate 1,2-dioxygenase [Streptomyces sp. WA46], encoded by sdgD (Q7X284)
   enzyme: gentisate 1,2-dioxygenase [Pseudomonas alcaligenes], encoded by xlnE (Q9S3U6); activated by Fe2+; inhibited by Cu2+
   enzyme: gentisate 1,2-dioxygenase [Ralstonia sp. U2], encoded by nagI (O86041)
   enzyme: gentisate 1,2-dioxygenase [Pseudomonas alcaligenes], encoded by hbzE (Q0QFQ2)
   enzyme: gentisate 1,2-dioxygenase [Haloferax sp. D1227], encoded by AF069949 (Q330M9)

Genes (8): ybtE, sdgB, sdgC, sdgD, xlnE, nagI, hbzE, AF069949
